# Kcna1-Stxbp1 complex
Organism: Rattus norvegicus
Source: CORUM 5.0

Subunits:
Kcna1
Stxbp1